EC 3.4.24.71: endothelin-converting enzyme 1 (BRENDA) (part 3 of 3)
Reaction: Hydrolysis of the -Trp21-/-Val- bond in big endothelin to form endothelin 1

Jullien, N.; Makritis, A.; Georgiadis, D.; Beau, F.; Yiotakis, A.; Dive, V. Phosphinic tripeptides as dual angiotensin-converting enzyme C-domain and endothelin-converting enzyme-1 inhibitors (2010), J. Med. Chem., 53, 208-220.
Organisms: Homo sapiens
Substrates and products: (7-methoxycoumarin-4-yl)acetyl-Arg-Pro-Pro-Gly-Phe-Ser-Ala-Phe-Lys-2,4-dinitrophenyl-OH + H2O -> ?
Inhibitors (-): (2S)-2-((3-[hydroxyl(2-phenyl-(1R)-1-([(benzyloxy)carbonyl]-amino)ethyl)phosphinyl]-(2R)-2-[(3-phenylisoxazol-5-yl)methyl]-1-oxopropyl)amino) 1H-Indole-3-propanoic acid; (2S)-2-((3-[hydroxyl(2-phenyl-(1R)-1-([(benzyloxy)carbonyl]-amino)ethyl)phosphinyl]-(2R)-2-[(3-phenylisoxazol-5-yl)methyl]-1-oxopropyl)amino)-3-(4-hydroxy-phenyl) propanoic acid; (2S)-2-((3-[hydroxyl(2-phenyl-(1R)-1-([(benzyloxy)carbonyl]-amino)ethyl)phosphinyl]-(2S)-2-[(3-phenylisoxazol-5-yl)methyl]-1-oxopropyl)amino) 1H-indole-3-propanoic acid; (2S)-2-((3-[hydroxyl(2-phenyl-(1R)-1-([(benzyloxy)carbonyl]-amino)ethyl)phosphinyl]-(2S)-2-[(3-phenylisoxazol-5-yl)methyl]-1-oxopropyl)amino)-3-(4-hydroxy-phenyl) propanoic acid; (2S)-2-((3-[hydroxyl(2-phenyl-(1R)-1-([(benzyloxy)carbonyl]amino)ethyl)phosphinyl]-(2R)-2-[(3-phenylisoxazol-5-yl)methyl]-1-oxopropyl)amino)-3-phenyl propanoic acid; (2S)-2-((3-[hydroxyl(2-phenyl-(1R)-1-([(benzyloxy)carbonyl]amino)ethyl)phosphinyl]-(2S)-2-[(3-phenylisoxazol-5-yl)methyl]-1-oxopropyl)amino)-3-phenyl propanoic acid; (2S)-2-([3-(1,1'-biphenyl)-2-([hydroxyl(2-phenyl-(1R)-1-([(benzyloxy)carbonyl]amino)ethyl)phosphinyl]methyl)-1-oxopropyl]-amino) 1H-indole-3-propanoic acid; (2S)-2-([3-(3'-[1,1'-biphenyl]-4''-yl-4',5'-dihydro-5'-isoxazolyl)-2-([hydroxyl(2-phenyl-(1R)-1-([(benzyloxy)carbonyl]amino)ethyl)-phosphinyl]methyl)-1-oxopropyl]amino) 1H-indole-3-propanoic acid; CGS 35066; phosphinic tripeptides as dual angiotensin-converting enzyme C-domain and endothelin-converting enzyme-1, while sparing neprilysin, inhibitors, overview; N-(2-benzyl-3-[[(1R)-1-[[(benzyloxy)carbonyl]amino]-2-phenylethyl](hydroxy)phosphoryl]propanoyl)-L-tryptophan; N-(3-{[(1R)-1-{[(benzyloxy)carbonyl]amino}-2-phenylethyl](hydroxy)phosphoryl}-2-{[3-(biphenyl-4-yl)-4,5-dihydro-1,2-oxazol-5-yl]methyl}propanoyl)-L-tryptophan; N-[3-{[(1R)-1-{[(benzyloxy)carbonyl]amino}-2-phenylethyl](hydroxy)phosphoryl}-2-(biphenyl-4-ylmethyl)propanoyl]-L-tryptophan; N-{(2S)-3-{[(1R)-1-{[(benzyloxy)carbonyl]amino}-2-phenylethyl](hydroxy)phosphoryl}-2-[(3-phenyl-1,2-oxazol-5-yl)methyl]propanoyl}-L-tryptophan; phosphoramidon; RXPA380; SCH-54,470
Ki: 0.0000077 mM for (2S)-2-((3-[hydroxyl(2-phenyl-(1R)-1-([(benzyloxy)carbonyl]amino)ethyl)phosphinyl]-(2R)-2-[(3-phenylisoxazol-5-yl)methyl]-1-oxopropyl)amino)-3-phenyl propanoic acid (pH not specified in the publication, temperature not specified in the publication); 0.000008 mM for (2S)-2-((3-[hydroxyl(2-phenyl-(1R)-1-([(benzyloxy)carbonyl]-amino)ethyl)phosphinyl]-(2R)-2-[(3-phenylisoxazol-5-yl)methyl]-1-oxopropyl)amino) 1H-Indole-3-propanoic acid (pH not specified in the publication, temperature not specified in the publication); 0.000014 mM for (2S)-2-((3-[hydroxyl(2-phenyl-(1R)-1-([(benzyloxy)carbonyl]-amino)ethyl)phosphinyl]-(2R)-2-[(3-phenylisoxazol-5-yl)methyl]-1-oxopropyl)amino)-3-(4-hydroxy-phenyl) propanoic acid (pH not specified in the publication, temperature not specified in the publication); 0.000022 mM for CGS 35066 (pH not specified in the publication, temperature not specified in the publication); 0.000026 mM for (2S)-2-((3-[hydroxyl(2-phenyl-(1R)-1-([(benzyloxy)carbonyl]-amino)ethyl)phosphinyl]-(2S)-2-[(3-phenylisoxazol-5-yl)methyl]-1-oxopropyl)amino) 1H-indole-3-propanoic acid (pH not specified in the publication, temperature not specified in the publication); 0.00008 mM for SCH-54,470 (pH not specified in the publication, temperature not specified in the publication); 0.00024 mM for (2S)-2-((3-[hydroxyl(2-phenyl-(1R)-1-([(benzyloxy)carbonyl]amino)ethyl)phosphinyl]-(2S)-2-[(3-phenylisoxazol-5-yl)methyl]-1-oxopropyl)amino)-3-phenyl propanoic acid (pH not specified in the publication, temperature not specified in the publication); 0.000275 mM for (2S)-2-((3-[hydroxyl(2-phenyl-(1R)-1-([(benzyloxy)carbonyl]-amino)ethyl)phosphinyl]-(2S)-2-[(3-phenylisoxazol-5-yl)methyl]-1-oxopropyl)amino)-3-(4-hydroxy-phenyl) propanoic acid (pH not specified in the publication, temperature not specified in the publication); 0.00091 mM for N-(3-{[(1R)-1-{[(benzyloxy)carbonyl]amino}-2-phenylethyl](hydroxy)phosphoryl}-2-{[3-(biphenyl-4-yl)-4,5-dihydro-1,2-oxazol-5-yl]methyl}propanoyl)-L-tryptophan (pH not specified in the publication, temperature not specified in the publication); 0.0012 mM for phosphoramidon (pH not specified in the publication, temperature not specified in the publication); 0.0012 mM for N-(2-benzyl-3-[[(1R)-1-[[(benzyloxy)carbonyl]amino]-2-phenylethyl](hydroxy)phosphoryl]propanoyl)-L-tryptophan (pH not specified in the publication, temperature not specified in the publication); 0.0021 mM for N-[3-{[(1R)-1-{[(benzyloxy)carbonyl]amino}-2-phenylethyl](hydroxy)phosphoryl}-2-(biphenyl-4-ylmethyl)propanoyl]-L-tryptophan (pH not specified in the publication, temperature not specified in the publication); 0.005 mM for N-{(2S)-3-{[(1R)-1-{[(benzyloxy)carbonyl]amino}-2-phenylethyl](hydroxy)phosphoryl}-2-[(3-phenyl-1,2-oxazol-5-yl)methyl]propanoyl}-L-tryptophan (pH not specified in the publication, temperature not specified in the publication); 0.01 mM for (2S)-2-([3-(3'-[1,1'-biphenyl]-4''-yl-4',5'-dihydro-5'-isoxazolyl)-2-([hydroxyl(2-phenyl-(1R)-1-([(benzyloxy)carbonyl]amino)ethyl)-phosphinyl]methyl)-1-oxopropyl]amino) 1H-indole-3-propanoic acid (pH not specified in the publication, temperature not specified in the publication); 0.01 mM for (2S)-2-([3-(1,1'-biphenyl)-2-([hydroxyl(2-phenyl-(1R)-1-([(benzyloxy)carbonyl]amino)ethyl)phosphinyl]methyl)-1-oxopropyl]-amino) 1H-indole-3-propanoic acid (pH not specified in the publication, temperature not specified in the publication); 0.05 mM for RXPA380 (pH not specified in the publication, temperature not specified in the publication)
KM: 0.0046 mM for (7-methoxycoumarin-4-yl)acetyl-Arg-Pro-Pro-Gly-Phe-Ser-Ala-Phe-Lys-2,4-dinitrophenyl-OH (pH not specified in the publication, temperature not specified in the publication)
Source tissue: commercial preparation
Application: drug development (mixed ACE/ECE-1 inhibitor may lead to vasopeptide inhibitors that can reduce the levels of angiotensin-II and endothelin-1, without interfering with bradykinin cleavage)
Names used: ECE-1

Jin, Z.; Luxiang, C.; Huadong, Z.; Zhiqiang, X.; Lihua, H.; Huiyun, L. C-338A polymorphism of the endothelin-converting enzyme-1 gene and the susceptibility to carotid atherosclerosis (2009), Microvasc. Res., 78, 128-131.
Organisms: Homo sapiens
Protein: Chinese population, ECE1 shows four isoforms, ECE-1a, ECE-1b, ECE-1c and ECE-1d, gene ECE-1b
Function: physiological function (involvement of ECE-1 in the development of atherosclerosis disease, overview)
Variants: the C338A polymorphism, that is located in the ECE-1 gene promoter, occurs in gene ECE-1b in carotid atherosclerosis, genotyping of a Chinese population, carotid atherosclerosis patients and healthy subjects, overview
Cloning: gene ECE-1b , the ECE-1 gene is located on chromosome 1, 1p36, genotyping
Names used: ECE-1

Palmer, J.C.; Kehoe, P.G.; Love, S. Endothelin-converting enzyme-1 in Alzheimers disease and vascular dementia (2010), Neuropathol. Appl. Neurobiol., 36, 487-497.
Organisms: Homo sapiens
Protein: 4 variants of isozyme ECE-1, ECE-1a, 1b, 1c and 1d
Natural substrates and products: amyloid beta peptide + H2O -> ?; big endothelin + H2O -> endothelin 1 + ?
Substrates and products: big endothelin + H2O -> endothelin 1 + ? (ECE-1a, 1b, 1c and 1d are all equally active on endothelin); bradykinin + H2O -> ?; insulin B chain + H2O -> ?; ECEs can hydrolyze several other biologically active peptides in vitro by cleavage on the amino side of hydrophobic residues; neurotensin + H2O -> ?; Substance P + H2O -> ?
Metals and ions: Zn2+ (ECE-1 is a zinc metallopeptidase)
Inhibitors (-): no inhibition by thiorphan and captopril; PD069185 (a more selective ECE inhibitor); phosphoramidon (a metalloproteinase inhibitor)
Localisation: membrane (ECEs are type II integral membrane-bound proteases)
Source tissue: astrocyte (lower expression of ECE-1); brain (expression analysis of ECE-1 in the temporal cortex of patients with Alzheimer's disease, vascular dementia, and controls, overview. ECE-1 occurs in vascular endothelial cells. ECE-1 mRNA or protein levels, of either full-length ECE-1 or soluble spliced variant, ECE-1sv, in Alzheimer's disease or vascular dementia show no differences compared to controls); cerebellar Purkinje cell (cerebellar, lower expression of ECE-1); endothelial cell (ECE-1); H4 neuroglioma cell; ECE-1 immunohistochemic analysis, overview; neuron (ECE-1 occurs in neurons in the cerebral cortex, hippocampus, amygdala, basal forebrain nuclei, diencephalon, brain stem and cerebellar hemisphere); neuron (ECE-2); pyramidal neuron (lower expression of ECE-1); umbilical vein endothelial cell (i.e. HUVECs, high levels of endogenous ECE); vascular endothelial cell (ECE-1)
Variants: overexpression of ECE-1a or 1b in CHO cells results in a 75-90% reduction in Abeta1-40 and a 45-60% reduction in Abeta1-42, completely abolished by treatment with phosphoramidon
Names used: ECE-1; endothelin-converting enzyme-1; endothelin-converting enzymes are a class of type II integral membrane-bound proteases, belonging to the M13 family of zinc metallopeptidases

Raoch, V.; Rodriguez-Pascual, F.; Lopez-Martinez, V.; Medrano-Andres, D.; Rodriguez-Puyol, M.; Lamas, S.; Rodriguez-Puyol, D.; Lopez-Ongil, S. Nitric oxide decreases the expression of endothelin-converting enzyme-1 through mRNA destabilization (2011), Arterioscler. Thromb. Vasc. Biol., 31, 2577-2585.
Organisms: Bos taurus
Expression: down-regulated (nitric oxide decreases the expression of ECE-1 through a cGMP/PKG-dependent regulatory mechanism at the post-transcriptional level via the 3'-UTR of the ECE-1 gene)
Source tissue: endothelial cell
Names used: ECE-1

Whyteside, A.R.; Hinsley, E.E.; Lambert, L.A.; McDermott, P.J.; Turner, A.J. ECE-1 influences prostate cancer cell invasion via ET-1-mediated FAK phosphorylation and ET-1-independent mechanisms (2010), Can. J. Physiol. Pharmacol., 88, 850-854.
Organisms: Homo sapiens
Inhibitors (-): ECEi (addition of an ECE-1 specific inhibitor (ECEi) to PC-3 cells reduces phosphorylation of focal adhesion kinase)
Function: malfunction (siRNA-mediated knockdown of ECE-1 results in a significant reduction in FAK phosphorylation. Transient ECE-1 overexpression in PNT1-a cells increases FAK phosphorylation); physiological function (ECE-1 influences PC cell invasion via both ET-1-mediated FAK phosphorylation and ET-1 independent mechanisms)
Expression: down-regulated (siRNA-mediated knockdown of ECE-1 results in a significant reduction in FAK phosphorylation); up-regulated (transient ECE-1 overexpression in PNT1-a cells increases FAK phosphorylation)
Source tissue: PC-3 cell; PNT-1A cell
Names used: ECE-1

Wang, S.; Wang, R.; Chen, L.; Bennett, D.A.; Dickson, D.W.; Wang, D.S. Expression and functional profiling of neprilysin, insulin-degrading enzyme, and endothelin-converting enzyme in prospectively studied elderly and Alzheimers brain (2010), J. Neurochem., 115, 47-57.
Organisms: Homo sapiens
Source tissue: cerebral cortex (ECE-1 expression in Alzheimer's disease brain shows no significant difference compared with age-matched controls)
Names used: ECE-1; Endothelin-converting enzyme

Pelayo, J.C.; Poole, D.P.; Steinhoff, M.; Cottrell, G.S.; Bunnett, N.W. Endothelin-converting enzyme-1 regulates trafficking and signalling of the neurokinin 1 receptor in endosomes of myenteric neurones (2011), J. Physiol., 589, 5213-5230.
Organisms: Mus musculus
Substrates and products: Substance P + H2O -> ?
Inhibitors (-): PD-069185; SM-19712 (ECE-1 inhibitor prevents endosomal substance P degardation. Thus, neurokinin 1 receptor (NK1R) recycling is suppressed by more than 50%)
Function: physiological function (by degrading substance P and destabilizing endosomal signalosomes, ECE-1 has a dual role in controlling endocytic signalling and trafficking of the NK1R: promoting resensitization of G protein-mediated plasma membrane signalling, and terminating beta-arrestin-mediated endosomal signalling)
Source tissue: intestine; neuron (myenteric neuron)
Names used: ECE-1

Hasdemir, B.; Mahajan, S.; Bunnett, N.W.; Liao, M.; Bhargava, A. Endothelin-Converting Enzyme-1 Actions Determine Differential Trafficking and Signaling of Corticotropin-Releasing Factor Receptor 1 at High Agonist Concentrations (2012), Mol. Endocrinol., 26, 681-695.
Organisms: Homo sapiens
Substrates and products: corticotropin-releasing factor + H2O -> ? (ECE-1 cleaves urocortin-1 (Ucn1) at three different sites but cleaves corticotropin-releasing factor (CRF) at only one site. ECE-1 degrades Ucn1 at both extracellular (pH 7.4) and endosomal (pH 5.5), whereas CRF is degraded at acidic pH alone. At a low or basal level, ECE-1 can disrupt association of Ucn1 or CRF with CRF1 in endosomes and free the receptor to promote recycling and resensitization); urocortin-1 + H2O -> ? (ECE-1 cleaves urocortin-1 (Ucn1) at three different sites but cleaves corticotropin-releasing factor (CRF) at only one site. ECE-1 cleaves Ucn1 at Arg-34, which allows this ligands to bind and activate CRF1. ECE-1 degrades Ucn1 at both extracellular (pH 7.4) and endosomal (pH 5.5), whereas CRF is degraded at acidic pH alone. At a low or basal level, ECE-1 can disrupt association of Ucn1 or CRF with CRF1 in endosomes and free the receptor to promote recycling and resensitization)
Inhibitors (-): 4-chloro-N-[(4-cyano-3-methyl-1-phenyl-1H-pyrazol-5-yl)amino]carbonyl benzenesulfonamide
Function: physiological function (differential degradation by ECE-1 is a novel mechanism by which corticotropin-releasing factor receptor 1 is protected from overactivation by physiologically relevant high concentrations of higher affinity ligand to mediate distinct resensitization and downstream signaling)
pH optimum: 5.5 (ECE-1 degrades Ucn1 and CRF at endosomal (pH 5.5)); 7.4 (ECE-1 degrades Ucn1 at both extracellular (pH 7.4))
Temperature optimum: 37 °C (assay at)
Names used: ECE-1

Khamaisi, M.; Skarzinski, G.; Mekler, J.; Zreik, F.; Damouni, R.; Ariel, I.; Bursztyn, M. Hyperinsulinemia increases placenta endothelin-converting enzyme-1 expression in trophoblasts (2012), Am. J. Hypertens., 25, 109-114.
Organisms: Rattus norvegicus
Protein: Ece1 (P42893)
Expression: up-regulated (enzyme expression is significantly increased in the placenta and its implantation site of pregnant hyperinsulinemic rats. In the kidney and heart, protein expression is increased by 230 and 220%, respectively, while its level in the liver is similar in normal and hyperinsulinemic rats)
Source tissue: heart; kidney; liver; placenta; trophoblast
Names used: ECE-1

Sonawane, K.; Barage, S. Structural analysis of membrane-bound hECE-1 dimer using molecular modeling techniques: insights into conformational changes and Abeta1-42 peptide binding (2015), Amino Acids, 47, 543-559.
Organisms: Homo sapiens
Protein: ECE1 (P42892)
Subunits: homodimer (x-ray crystallography)
Application: medicine (the enzyme is a therapy target for Alzheimer's disease)
Names used: ECE-1; endothelin converting enzyme-1

Pacheco-Quinto, J.; Herdt, A.; Eckman, C.; Eckman, E. Endothelin-converting enzymes and related metalloproteases in Alzheimer's disease (2013), J. Alzheimers Dis., 33, S101.
Organisms: Homo sapiens
Protein: ECE1 (P42892)
Natural substrates and products: amyloid beta peptide + H2O -> ?; angiotensin I + H2O -> ?; big endothelin + H2O -> endothelin + ?; bradykinin + H2O -> ?; neurotensin + H2O -> ?; somatostatin + H2O -> ?; Substance P + H2O -> ?
Localisation: endosome; multivesicular body; plasma membrane; secretory vesicle; trans-Golgi network
Source tissue: neuron
Variants: C338A (the mutation in isoform ECE-1b creates a new E2F-2 transcription factor binding site and enhances expression of this intracellular isoform)
Names used: ECE-1; ECE-1b (isoform)

Jensen, D.; Halls, M.; Murphy, J.; Canals, M.; Cattaruzza, F.; Poole, D.; Lieu, T.; Koon, H.; Pothoulakis, C.; Bunnett, N. Endothelin-converting enzyme 1 and beta-arrestins exert spatiotemporal control of substance P-induced inflammatory signals (2014), J. Biol. Chem., 289, 20283-20294.
Organisms: Homo sapiens
Protein: ECE1 (P42892)
Natural substrates and products: Substance P + H2O -> ?
Inhibitors (-): SM-19712
Function: physiological function (the primary function of ECE-1 in substance P-dependent inflammatory signaling is to promote resensitization, which allows the sustained neurokinin 1 receptor signaling from the plasma membrane that drives inflammation)
Localisation: endosome; membrane (transmembrane protein)
Source tissue: colonocyte; HEK-293 cell; NCM-460 cell
Cloning: expressed in NCM-460 cells
Names used: ECE-1

Kido-Nakahara, M.; Buddenkotte, J.; Kempkes, C.; Ikoma, A.; Cevikbas, F.; Akiyama, T.; Nunes, F.; Seeliger, S.; Hasdemir, B.; Mess, C.; Buhl, T.; Sulk, M.; Müller, F.; Metze, D.; Bunnett, N.; Bhargava, A.; Carstens, E.; Furue, M.; Steinhoff, M. Neural peptidase endothelin-converting enzyme 1 regulates endothelin 1-induced pruritus (2014), J. Clin. Invest., 124, 2683-2695.
Organisms: Homo sapiens, Mus musculus
Protein: ECE1 (P42892) [Homo sapiens]; Ece1 (Q4PZA2) [Mus musculus]
Natural substrates and products: big endothelin-1 + H2O -> endothelin-1 + ? (big endothelin-1 is hydrolyzed at Asp18-Ile19) [Homo sapiens, Mus musculus]
Inhibitors (-): SM-19712 (0.01 mM used in assay conditions) [Homo sapiens, Mus musculus]
Function: physiological function (the enzyme is a key regulator of endothelin 1-induced pruritus and neural signaling of itch) [Homo sapiens, Mus musculus]
Localisation: endosome [Homo sapiens, Mus musculus]; extracellular [Homo sapiens, Mus musculus]
Source tissue: dorsal root ganglion [Mus musculus]; nerve [Homo sapiens]; neuron [Mus musculus]
Names used: ECE-1 [Homo sapiens, Mus musculus]; endothelin-converting enzyme 1 [Homo sapiens, Mus musculus]

Park, P.; Lee, T.; Cho, E. Substance P stimulates endothelin 1 secretion via endothelin-converting enzyme 1 and promotes melanogenesis in human melanocytes (2015), J. Invest. Dermatol., 135, 551-559.
Organisms: Homo sapiens
Protein: ECE1 (P42892)
Natural substrates and products: big endothelin + H2O -> endothelin + ?; Substance P + H2O -> ?
Inhibitors (-): CGS-35066
Function: physiological function (the enzyme is involved in substance P-induced pigmentation. The enzyme is essential for endothelin 1 secretion in melanocytes)
Source tissue: melanocyte
Subunits: x * 80000, SDS-PAGE
Molecular weight: 80000 Da (x * 80000, SDS-PAGE)
Names used: ECE1; endothelin-converting enzyme 1

Tanneeru, K.; Sahu, I.; Guruprasad, L. Ligand-based drug design for human endothelin converting enzyme-1 inhibitors (2013), Med. Chem. Res., 22, 4401-4409.
Organisms: Homo sapiens
Protein: ECE1 (P42892)
Natural substrates and products: big endothelin-1 + H2O -> endothelin-1 + ?
Inhibitors (-): 2-{[(1-{[(2S)-3-methyl-2-sulfanylbutanoyl]amino}cyclopentyl)carbonyl]amino}-3-(naphthalen-1-yl)propanoic acid; 2-{[(1-{[(2S)-3-methyl-2-sulfanylbutanoyl]amino}cyclopentyl)carbonyl]amino}-3-(naphthalen-2-yl)propanoic acid; 2-{[(1-{[(2S)-3-methyl-2-sulfanylbutanoyl]amino}cyclopentyl)carbonyl]amino}-3-[3'-(trifluoromethyl)biphenyl-4-yl]propanoic acid; 3-(2'-methoxybiphenyl-4-yl)-2-{[(1-{[(2S)-3-methyl-2-sulfanylbutanoyl]amino}cyclopentyl)carbonyl]amino}propanoic acid; 3-(2,3'-bipyridin-5'-yl)-N-[(1-{[(2S)-3-methyl-2-sulfanylbutanoyl]amino}cyclopentyl)carbonyl]alanine; 3-(3'-chloro-4'-fluorobiphenyl-4-yl)-2-{[(1-{[(2S)-3-methyl-2-sulfanylbutanoyl]amino}cyclopentyl)carbonyl]amino}propanoic acid; 3-(4'-chlorobiphenyl-4-yl)-2-{[(1-{[(2S)-3-methyl-2-sulfanylbutanoyl]amino}cyclopentyl)carbonyl]amino}propanoic acid; 3-(4'-fluorobiphenyl-4-yl)-2-{[(1-{[(2S)-3-methyl-2-sulfanylbutanoyl]amino}cyclopentyl)carbonyl]amino}propanoic acid; 3-(biphenyl-4-yl)-2-[({1-[(2-methyl-2-sulfanylpropanoyl)amino]cyclopentyl}carbonyl)amino]propanoic acid; 3-(biphenyl-4-yl)-2-{[(1-{[(2R)-2-sulfanylhexanoyl]amino}cyclopentyl)carbonyl]amino}propanoic acid; 3-(biphenyl-4-yl)-2-{[(1-{[(2R)-3-hydroxy-2-sulfanylpropanoyl]amino}cyclopentyl)carbonyl]amino}propanoic acid; 3-(biphenyl-4-yl)-2-{[(1-{[(2R)-3-methoxy-2-sulfanylpropanoyl]amino}cyclopentyl)carbonyl]amino}propanoic acid; 3-(biphenyl-4-yl)-2-{[(1-{[(2R)-3-phenyl-2-sulfanylpropanoyl]amino}cyclopentyl)carbonyl]amino}propanoic acid; 3-(biphenyl-4-yl)-2-{[(1-{[(2R)-4-(methylsulfanyl)-2-sulfanylbutanoyl]amino}cyclopentyl)carbonyl]amino}propanoic acid; 3-(biphenyl-4-yl)-2-{[(1-{[(2R)-4-methyl-2-sulfanylpentanoyl]amino}cyclopentyl)carbonyl]amino}propanoic acid; 3-(biphenyl-4-yl)-2-{[(1-{[(2S)-2-sulfanylhexanoyl]amino}cyclopentyl)carbonyl]amino}propanoic acid; 3-(biphenyl-4-yl)-2-{[(1-{[(2S)-3-methyl-2-sulfanylpentanoyl]amino}cyclopentyl)carbonyl]amino}propanoic acid; 3-(biphenyl-4-yl)-2-{[(1-{[(2S)-4-methyl-2-sulfanylpentanoyl]amino}cyclopentyl)carbonyl]amino}propanoic acid; 3-(biphenyl-4-yl)-2-{[(1-{[(3S)-3-methoxy-2-sulfanylbutanoyl]amino}cyclopentyl)carbonyl]amino}propanoic acid; 3-(biphenyl-4-yl)-2-{[(1-{[(3S)-3-methyl-2-sulfanylpentanoyl]amino}cyclopentyl)carbonyl]amino}propanoic acid; 3-[4-(furan-2-yl)pyrimidin-5-yl]-N-[(1-{[(2S)-3-methyl-2-sulfanylbutanoyl]amino}cyclopentyl)carbonyl]alanine; 3-[4-(furan-3-yl)pyrimidin-5-yl]-N-[(1-{[(2S)-3-methyl-2-sulfanylbutanoyl]amino}cyclopentyl)carbonyl]alanine; 3-[5-(2-methoxyphenyl)pyridin-3-yl]-N-[(1-{[(2S)-3-methyl-2-sulfanylbutanoyl]amino}cyclopentyl)carbonyl]alanine; 3-[6-(3-aminophenyl)pyridin-3-yl]-N-[(1-{[(2S)-3-methyl-2-sulfanylbutanoyl]amino}cyclopentyl)carbonyl]alanine; 3-{6-[3-(acetylamino)phenyl]pyridin-3-yl}-N-[(1-{[(2S)-3-methyl-2-sulfanylbutanoyl]amino}cyclopentyl)carbonyl]alanine; 4-cyclohexyl-N-[(1-{[(2S)-3-methyl-2-sulfanylbutanoyl]amino}cyclopentyl)carbonyl]phenylalanine; 4-furan-2-yl-N-[(1-{[(2S)-3-methyl-2-sulfanylbutanoyl]amino}cyclopentyl)carbonyl]phenylalanine; N-[(1-{[(2R)-2-sulfanylhexanoyl]amino}cyclopentyl)carbonyl]-3-[4-(thiophen-3-yl)pyrimidin-5-yl]alanine; N-[(1-{[(2R)-2-sulfanylpentanoyl]amino}cyclopentyl)carbonyl]-3-[4-(thiophen-3-yl)pyrimidin-5-yl]alanine; N-[(1-{[(2S)-2-sulfanylhexanoyl]amino}cyclopentyl)carbonyl]-3-[4-(thiophen-3-yl)pyrimidin-5-yl]alanine; N-[(1-{[(2S)-2-sulfanylpentanoyl]amino}cyclopentyl)carbonyl]-3-[4-(thiophen-3-yl)pyrimidin-5-yl]alanine; N-[(1-{[(2S)-3-cyclohexyl-2-sulfanylpropanoyl]amino}cyclopentyl)carbonyl]-3-[4-(thiophen-3-yl)pyrimidin-5-yl]alanine; N-[(1-{[(2S)-3-methyl-2-sulfanylbutanoyl]amino}cyclopentyl)carbonyl]-3-(4-phenylpyrimidin-5-yl)alanine; N-[(1-{[(2S)-3-methyl-2-sulfanylbutanoyl]amino}cyclopentyl)carbonyl]-3-[4-(thiophen-3-yl)pyrimidin-5-yl]alanine; N-[(1-{[(2S)-3-methyl-2-sulfanylbutanoyl]amino}cyclopentyl)carbonyl]-3-[6-(3-nitrophenyl)pyridin-3-yl]alanine; N-[(1-{[(2S)-3-methyl-2-sulfanylbutanoyl]amino}cyclopentyl)carbonyl]-4-thiophen-3-ylphenylalanine; N-[(1-{[(2S)-4-(methylsulfanyl)-2-sulfanylbutanoyl]amino}cyclopentyl)carbonyl]-3-[4-(thiophen-3-yl)pyrimidin-5-yl]alanine
Inhibitors (-): N-[(1-{[(2S)-4-methyl-2-sulfanylpentanoyl]amino}cyclopentyl)carbonyl]-3-[4-(thiophen-3-yl)pyrimidin-5-yl]alanine
Names used: ECE-1; endothelin-converting enzyme 1

Kuruppu, S.; Chou, S.; Feske, S.; Suh, S.; Hanchapola, I.; Lo, E.; Ning, M.; Smith, A. Soluble and catalytically active endothelin converting enzyme-1 is present in cerebrospinal fluid of subarachnoid hemorrhage patients (2014), Mol. Cell. Proteomics, 13, 1091-1094.
Organisms: Homo sapiens
Protein: ECE1 (P42892)
Natural substrates and products: big endothelin-1 + H2O -> big endothelin fragment 22-38 + ?
Substrates and products: bradykinin + H2O -> ?
Inhibitors (-): CGS-35066 (complete inhibition at 5 nM)
Source tissue: cerebrospinal fluid
Subunits: x * 80000, SDS-PAGE
Molecular weight: 80000 Da (x * 80000, SDS-PAGE)
Names used: ECE-1; endothelin converting enzyme-1

Whyteside, A.; Turner, A.; Lambert, D. Endothelin-converting enzyme-1 (ECE-1) is post-transcriptionally regulated by alternative polyadenylation (2014), PLoS ONE, 9, e83260.
Organisms: Homo sapiens
Protein: ECE1 (P42892)
Natural substrates and products: big endothelin-1 + H2O -> endothelin-1 + ?
Expression: down-regulated (the enzyme expression is markedly inhibited by its 3'-untranslated region); up-regulated (alternative polyadenylation results in the production of enzyme transcripts with truncated 3'-untranslated regions which promote elevated protein expression)
Source tissue: Huh-7 cell; PC-3 cell; prostate gland epithelium; RWPE-1 cell
Names used: ECE-1

Heyman, S.N.; Abassi, Z.; Rosenberger, C.; Yaseen, H.; Skarjinski, G.; Shina, A.; Mathia, S.; Krits, N.; Khamaisi, M. Cyclosporine A induces endothelin-converting enzyme-1 Studies invivo and invitro (2018), Acta Physiol. (Oxf.), 223, e13033 .
Organisms: Rattus norvegicus
Protein: Ece1 (P42893)
Natural substrates and products: big endothelin + H2O -> endothelin-1 + ?
Expression: up-regulated (cyclosporine A intensifies renal enzyme expression. The enzyme is upregulated by hypoxia via hypoxia-inducible factor)
Source tissue: kidney
Names used: ECE-1

Cho, T.J.; Kim, H.J.; Cho, J. Endothelin-converting enzyme-1 expression in acute and chronic liver injury in fibrogenesis (2019), Anim. Cells Sys., 23, 170-175 .
Organisms: Rattus norvegicus
Protein: Ece1 (P42893)
Natural substrates and products: big endothelin-1 + H2O -> endothelin-1 + ?
Expression: up-regulated (the mRNA expression of isoforms ECE-1a and -b is upregulated in biliary cirrhosis and in CCl4-injured livers, whereas isoform ECE-1c mRNA remains unchanged. Enzyme activity is increased after bile duct occlusion and peaks at 12 h after acute CCl4-intoxication)
Names used: ECE-1; endothelin-converting enzyme-1

Lu, J.; Willars, G.B. Endothelin-converting enzyme-1 regulates glucagon-like peptide-1 receptor signalling and resensitisation (2019), Biochem. J., 476, 513-533 .
Organisms: Homo sapiens
Protein: ECE1 (P42892)
Natural substrates and products: big endothelin + H2O -> endothelin-1 + ?
Inhibitors (-): SM19712 (selective inhibitor, 0.01 mM used in inhibition assay conditions)
Function: malfunction (enzyme inhibition increases glucagon-like peptide 1-induced activation of extracellular signal-regulated kinase and generation of cAMP. Enzyme inhibition blocks resensitisation of glucagon-like peptide 1 7-36 amide-mediated Ca2+ signalling); metabolism (the enzyme regulates glucagon-like peptide-1 receptor signalling and resensitisation)
Source tissue: HEK-293 cell
Names used: ECE-1; endothelin-converting enzyme-1

Boratko, A.; Vereb, Z.; Petrovski, G.; Csortos, C. TIMAP-protein phosphatase 1-complex controls endothelin-1 production via ECE-1 dephosphorylation (2016), Int. J. Biochem. Cell Biol., 73, 11-18 .
Organisms: Homo sapiens
Protein: ECE1 (P42892)
Natural substrates and products: proendothelin + H2O -> endothelin-1 + ?
Localisation: plasma membrane
Source tissue: pulmonary artery endothelial cell
Post-translational modification: phosphoprotein (the enzyme is phosphorylated by protein kinase C and dephosphorylated by TIMAP-protein phosphatase 1-complex)
Names used: ECE-1

Smith, A.I.; Rajapakse, N.W.; Kleifeld, O.; Lomonte, B.; Sikanyika, N.L.; Spicer, A.J.; Hodgson, W.C.; Conroy, P.J.; Small, D.H.; Kaye, D.M.; Parkington, H.C.; Whisstock, J.C.; Kuruppu, S. N-terminal domain of Bothrops asper myotoxin II enhances the activity of endothelin converting enzyme-1 and neprilysin (2016), Sci. Rep., 6, 22413 .
Organisms: Homo sapiens
Protein: ECE1 (P42892)
Substrates and products: (7-methoxycoumarin-4-yl)acetyl-Arg-Pro-Pro-Gly-Phe-Ser-Ala-Phe-Lys(2,4-dinitrophenyl)-OH + H2O -> ?; amyloid beta 40 + H2O -> ?; big endothelin (18-34) + H2O -> ?
Activators (+): K49-P1-20 (i.e. N-terminal domain of Bothrops asper myotoxin II, 2fold enhancement of enzyme activity (maximal stimulation with 0.0001 mg/ml), activation concentration 50 (AC50) is 0.00192 mM)
KM: 0.0164 mM for amyloid beta 40 (in the presence of K49-P1-20, at pH 6.3 and 37°C); 0.0239 mM for amyloid beta 40 (in the absence of K49-P1-20, at pH 6.3 and 37°C)
Source tissue: cerebrospinal fluid
Names used: ECE-1

Wu, C.F.; Lee, C.T.; Kuo, Y.H.; Chen, T.H.; Chang, C.Y.; Chang, I.W.; Wang, W.L. High endothelin-converting enzyme-1 expression independently predicts poor survival of patients with esophageal squamous cell carcinoma (2017), Tumor Biol., 39, 1010428317725922 .
Organisms: Homo sapiens
Protein: ECE1 (P42892)
Natural substrates and products: big endothelin + H2O -> endothelin-1 + ?
Source tissue: esophageal squamous cell carcinoma cell
Application: medicine (high enzyme expression independently predicts poor survival of patients with esophageal squamous cell carcinoma)
Names used: ECE-1